Complex: Cav1.1 voltage-gated calcium channel complex, CACNA2D3-CACNB4-CACNG1 variant
Organism: Homo sapiens
Complex Portal accession: CPX-8768
Also called: Cav1.1 L‐type channel complex; Skeletal muscle dihydropyridin receptor complex; Skeletal muscle VGCC complex
Assembly: Heteropentamer

Voltage‐gated calcium channel which reacts to membrane depolarization by opening to allow Ca2+ to move down an electrochemical gradient. The L-type, high voltage-activated Cav1.1 channel is responsible for the excitation-contraction coupling that causes contraction of skeletal muscles in response to changes in membrane potential, relaying an excitatory depolarization in the T-tubular membrane to the calcium release channel in the sarcoplasmic membrane. The action potential-induced conformational changes of the complex activates the type 1 ryanodine receptor ( [RyR1: CPX-3135, RyR3: CPX-3162]), which releases Ca2+ from the sarcoplasmic reticulum, triggering muscle contraction.

Properties: The transmembrane regions of the alpha1 subunits all share the canonical voltage-gated ion channel fold, consisting of four homologous repeats, each containing six transmembrane helices (S1-S6), are interwoven in a domain-swapped manner. The four sets of S5 and S6 segments enclose the central pore domain, which is responsible for the selective Ca2+ permeation. The S1-S4 segments in each repeat constitute the voltage sensing domains that undergo conformational shifts in response to membrane potential changes, transmitting the electric signals to pore gating. Beta subunits bind via their guanylate kinase domain to the alpha1 subunit, increasing folding of the channels and protecting the channels from endoplasmic reticulum (ER)‐associated proteasomal degradation. The alpha2delta subunit produces an additional increase in current density

Gene Ontology: T-tubule (GO:0030315); L-type voltage-gated calcium channel complex (GO:1990454); calcium ion transmembrane transport (GO:0070588); voltage-gated calcium channel activity (GO:0005245); calcium ion binding (GO:0005509); positive regulation of muscle contraction (GO:0045933)

Components:
CACNB4 (Voltage-dependent L-type calcium channel subunit beta-4, UniProt O00305), 1 copy
CACNG1 (Voltage-dependent calcium channel gamma-1 subunit, UniProt Q06432), 1 copy
CACNA1S (Voltage-dependent L-type calcium channel subunit alpha-1S, UniProt Q13698), 1 copy
CACNA2D3 processed chain (Voltage-dependent calcium channel subunit alpha-2/delta-3, UniProt Q8IZS8-PRO_0000304647), 1 copy
CACNA2D3 processed chain (Voltage-dependent calcium channel subunit alpha-2/delta-3, UniProt Q8IZS8-PRO_0000304648), 1 copy

Disease: Malignant hyperthermia (MH) is a pharmacogenetic disorder of skeletal muscle that presents as a hypermetabolic response to potent volatile anesthetic gases such as halothane, sevoflurane, desflurane and the depolarizing muscle relaxant succinylcholine, and rarely in humans, to stresses such as vigorous exercise and heat. The classic signs of MH include marked hyperthermia, tachycardia, tachypnea, increased carbon dioxide production, increased oxygen consumption, acidosis, muscle rigidity and rhabdomyolysis, all of which are related to a hypermetabolic response. In humans, the syndrome is inherited in autosomal dominant pattern [Orphanet:423].; Hypokalemic periodic paralysis (hypoPP) is characterised by episodes of muscle paralysis lasting from a few to 24-48 hours and associated with a fall in blood potassium levels. Prevalence is estimated at around 1 in 100,000. The paralysis most often affects the four limbs, thus resulting in tetraplegia. Principle triggering factors include meals rich in carbohydrates and rest after exercise. Around 70% of cases are associated with mutations in the muscle calcium channel gene CACNA1S [MONDO:0008223].
Rhea reactions: RHEA:29671
Evidence: biological system reconstruction evidence based on orthology evidence used in manual assertion (ECO:0005544)
References: PMID 26680202, PMID 27273705, PMID 16382099, PMID 15111104